Reaction: loganin + [Oxidized NADPH---hemoprotein reductase] + H2O = 7-deoxyloganin + [Reduced NADPH---hemoprotein reductase] + O2
Not balanced or not checked.
Compounds:
- loganin (MNXM1570; chebi:15771), C17H26O10, charge 0, SMILES COC(=O)C1=CO[C@@H](O[C@@H]2O[C@H](CO)[C@@H](O)[C@H](O)[C@H]2O)[C@@H]2[C@@H](C)[C@@H](O)C[C@H]12
- [Oxidized NADPH---hemoprotein reductase] (MNXM729103; keggC:C03161)
- H2O (WATER; mnx:WATER), H2O, charge 0, SMILES [H]O[H]
- 7-deoxyloganin (MNXM6965; chebi:18370), C17H26O9, charge 0, SMILES COC(=O)C1=CO[C@@H](O[C@@H]2O[C@H](CO)[C@@H](O)[C@H](O)[C@H]2O)[C@H]2[C@@H]1CC[C@@H]2C
- [Reduced NADPH---hemoprotein reductase] (MNXM728239; keggC:C03024)
- O2 (MNXM735438; chebi:15379), O2, charge 0, SMILES O=O

The same reaction in each source database:
- KEGG: Deoxyloganin + [Reduced NADPH---hemoprotein reductase] + Oxygen <=> Loganin + [Oxidized NADPH---hemoprotein reductase] + H2O

Names: 7-deoxyloganin,[reduced NADPH---hemoprotein reductase]:oxygen oxidoreductase (7alpha-hydroxylating); 7-deoxyloganate 7-hydroxylase
EC numbers: 1.14.14.85 (7-deoxyloganate 7-hydroxylase)
Source identifiers: KEGG R03556
MetaNetX MNXR148226
